Organism: Mus musculus
Source: TRRUST v2
Content: regulatory links found by sentence-based text mining and checked by hand

Activated targets (1):
- Mt1 (metallothionein 1): PMID 18230604

Targets, direction not stated (2):
- Fam89b (family with sequence similarity 89, member B): PMID 12554659
- Adam8 (a disintegrin and metallopeptidase domain 8): PMID 18287572

Transcription factor: Nf1 (neurofibromin 1)
